MNXR129444: amidase

Reaction: Metachrylamide + hydroxylamine = Metachrylylhydroxamic acid + NH4(+)
Not balanced or not checked.
EC numbers: 3.5.1.4 (amidase)

The same reaction in each source database:
- SABIO-RK 10104: Hydroxylamine + Metachrylamide = NH3 + Metachrylylhydroxamic acid
